EC 4.1.2.55, 2-Keto-3-deoxygluconate aldolase (SABIO-RK enzyme)
Other names: EC Classification 4.1.2.55
Class: Lyases > Carbon-carbon lyases > Aldehyde-lyases

Reactions measured:
- 2-Keto-3-deoxy-D-galactonate <-> Pyruvate + D-Glyceraldehyde
- 2-Dehydro-3-deoxy-D-gluconate <-> Pyruvate + D-Glyceraldehyde
- Pyruvate + L-Glyceraldehyde <-> Unknown